MNXR168025: reaction in the MetaNetX namespace

Reaction: ethanolamine (MNXM218) + 1-(1Z-octadecenyl)-2-(9Z-octadecenoyl)-sn-glycero-3-phospho-L-serine (MNXM79539) = 1-(1Z-octadecenyl)-2-(9Z-octadecenoyl)-sn-glycero-3-phosphoethanolamine (MNXM72854) + L-serine (MNXM737787)
Mass and charge balanced.

The same reaction in each source database:
- Rhea 41600: 1-(1Z-octadecenyl)-2-(9Z-octadecenoyl)-sn-glycero-3-phosphoethanolamine + L-serine = 1-(1Z-octadecenyl)-2-(9Z-octadecenoyl)-sn-glycero-3-phospho-L-serine + ethanolamine
